# CLEC2L
Organism: Homo sapiens
Protein name: C-type lectin domain family 2 member L

Receptors in cell-cell communication lists:
KLRB1 (Killer cell lectin-like receptor subfamily B member 1): listed by CellChatDB (via LIANA), CellChatDB v2, ConnectomeDB2025, NicheNet v2; CLEC signalling; cell-cell contact; inferred from the human pair; PMID 24223577, 12858173
IGSF11 (Immunoglobulin superfamily member 11): listed by NicheNet v2
NCAM1 (Neural cell adhesion molecule 1): listed by NicheNet v2